Candidate Homo sapiens genes, from OCR of the figure and alias matching: VCP, EIF2A, ATF4

Caption: A proposed mechanism of action by the combination of VCP inhibitors and ER stress‐prolonging agent Salubrinal . VCP facilitates the removal of unfolded proteins. When VCP is inhibited by DBeQ, ML240, and CB‐5083, increased accumulation of unfolded proteins induces ER stress and activates PERK pathway. PERK phosphorylates eIF2α and attenuates cap‐dependent translation, which lower protein load to restore protein homeostasis. ER stress also activates the sequential induction of ATF4 and CHOP transcription factors which together transactivate GADD34 and increase protein synthesis. The presence of sustained ER stress (either by continuous exposure to ER stress activating agents) or unresolved ER stress (due to inhibition of GADD34 by Salubrinal) can enhance or prolong the expression of CHOP and contribute to caspase‐mediated apoptosis. ER stress and unfolded protein response induced by VCP inhibitors are shown in orange color.
Paper: VCP inhibitors induce endoplasmic reticulum stress, cause cell cycle arrest, trigger caspase‐mediated cell death and synergistically kill ovarian cancer cells in combination with Salubrinal. Prabhakar Bastola, et al. Mol Oncol. 2016 Dec;10(10):1559-1574. PMC5423134, F9
Pathway figure: Proposed mechanism of action by the combination of VCP inhibitors and ER stress‐prolonging agent Salubrinal
